ARIH2
Organism: Homo sapiens
Identifier: O95376
Protein name: E3 ubiquitin-protein ligase ARIH2

Regulation collected from pathway and interaction resources:
BUB1 (Mitotic checkpoint serine/threonine-protein kinase BUB1) acts on ARIH2 [HPRD, HuRI, IntAct, PhosphoPoint, SPIKE; PMID 16189514, 31515488, 32296183]
CUL5 (Cullin-5) activates ARIH2 [HINT, IntAct, SIGNOR; PMID 24076655, 33961781, 34518685]
ATM (Serine-protein kinase ATM) acts on ARIH2 [SPIKE; PMID 17525332]
BIRC6+RPS27A complex activates ARIH2 [SIGNOR; PMID 34199813]
BIRC6+UBA52 complex activates ARIH2 [SIGNOR; PMID 34199813]
BIRC6+UBB complex activates ARIH2 [SIGNOR; PMID 34199813]
BIRC6+UBC complex activates ARIH2 [SIGNOR; PMID 34199813]
MYC (Myc proto-oncogene protein) activates ARIH2 [SPIKE; PMID 17093053]
RPS27A+UBE2A complex activates ARIH2 [SIGNOR; PMID 34199813]
RPS27A+UBE2B complex activates ARIH2 [SIGNOR; PMID 34199813]
RPS27A+UBE2C complex activates ARIH2 [SIGNOR; PMID 34199813]
RPS27A+UBE2D1 complex activates ARIH2 [SIGNOR; PMID 34199813]
RPS27A+UBE2D2 complex activates ARIH2 [SIGNOR; PMID 34199813]
RPS27A+UBE2D3 complex activates ARIH2 [SIGNOR; PMID 34199813]
RPS27A+UBE2D4 complex activates ARIH2 [SIGNOR; PMID 34199813]
RPS27A+UBE2E1 complex activates ARIH2 [SIGNOR; PMID 34199813]
RPS27A+UBE2E2 complex activates ARIH2 [SIGNOR; PMID 34199813]
RPS27A+UBE2E3 complex activates ARIH2 [SIGNOR; PMID 34199813]
RPS27A+UBE2G1 complex activates ARIH2 [SIGNOR; PMID 34199813]
RPS27A+UBE2G2 complex activates ARIH2 [SIGNOR; PMID 34199813]
RPS27A+UBE2H complex activates ARIH2 [SIGNOR; PMID 34199813]
RPS27A+UBE2I complex activates ARIH2 [SIGNOR; PMID 34199813]
RPS27A+UBE2J1 complex activates ARIH2 [SIGNOR; PMID 34199813]
RPS27A+UBE2J2 complex activates ARIH2 [SIGNOR; PMID 34199813]
RPS27A+UBE2K complex activates ARIH2 [SIGNOR; PMID 34199813]
RPS27A+UBE2L3 complex activates ARIH2 [SIGNOR; PMID 34199813]
RPS27A+UBE2L5 complex activates ARIH2 [SIGNOR; PMID 34199813]
RPS27A+UBE2L6 complex activates ARIH2 [SIGNOR; PMID 34199813]
RPS27A+UBE2M complex activates ARIH2 [SIGNOR; PMID 34199813]
RPS27A+UBE2N complex activates ARIH2 [SIGNOR; PMID 34199813]
RPS27A+UBE2NL complex activates ARIH2 [SIGNOR; PMID 34199813]
RPS27A+UBE2Q1 complex activates ARIH2 [SIGNOR; PMID 34199813]
RPS27A+UBE2Q2 complex activates ARIH2 [SIGNOR; PMID 34199813]
RPS27A+UBE2R2 complex activates ARIH2 [SIGNOR; PMID 34199813]
RPS27A+UBE2S complex activates ARIH2 [SIGNOR; PMID 34199813]
RPS27A+UBE2T complex activates ARIH2 [SIGNOR; PMID 34199813]
RPS27A+UBE2U complex activates ARIH2 [SIGNOR; PMID 34199813]
RPS27A+UBE2V1 complex activates ARIH2 [SIGNOR; PMID 34199813]
RPS27A+UBE2V2 complex activates ARIH2 [SIGNOR; PMID 34199813]
RPS27A+UBE2W complex activates ARIH2 [SIGNOR; PMID 34199813]
RPS27A+UBE2Z complex activates ARIH2 [SIGNOR; PMID 34199813]
UBA52+UBE2A complex activates ARIH2 [SIGNOR; PMID 34199813]
UBA52+UBE2B complex activates ARIH2 [SIGNOR; PMID 34199813]
UBA52+UBE2C complex activates ARIH2 [SIGNOR; PMID 34199813]
UBA52+UBE2D1 complex activates ARIH2 [SIGNOR; PMID 34199813]
UBA52+UBE2D2 complex activates ARIH2 [SIGNOR; PMID 34199813]
UBA52+UBE2D3 complex activates ARIH2 [SIGNOR; PMID 34199813]
UBA52+UBE2D4 complex activates ARIH2 [SIGNOR; PMID 34199813]
UBA52+UBE2E1 complex activates ARIH2 [SIGNOR; PMID 34199813]
UBA52+UBE2E2 complex activates ARIH2 [SIGNOR; PMID 34199813]
UBA52+UBE2E3 complex activates ARIH2 [SIGNOR; PMID 34199813]
UBA52+UBE2G1 complex activates ARIH2 [SIGNOR; PMID 34199813]
UBA52+UBE2G2 complex activates ARIH2 [SIGNOR; PMID 34199813]
UBA52+UBE2H complex activates ARIH2 [SIGNOR; PMID 34199813]
UBA52+UBE2I complex activates ARIH2 [SIGNOR; PMID 34199813]
UBA52+UBE2J1 complex activates ARIH2 [SIGNOR; PMID 34199813]
UBA52+UBE2J2 complex activates ARIH2 [SIGNOR; PMID 34199813]
UBA52+UBE2K complex activates ARIH2 [SIGNOR; PMID 34199813]
UBA52+UBE2L3 complex activates ARIH2 [SIGNOR; PMID 34199813]
UBA52+UBE2L5 complex activates ARIH2 [SIGNOR; PMID 34199813]
UBA52+UBE2L6 complex activates ARIH2 [SIGNOR; PMID 34199813]
UBA52+UBE2M complex activates ARIH2 [SIGNOR; PMID 34199813]
UBA52+UBE2N complex activates ARIH2 [SIGNOR; PMID 34199813]
UBA52+UBE2NL complex activates ARIH2 [SIGNOR; PMID 34199813]
UBA52+UBE2Q1 complex activates ARIH2 [SIGNOR; PMID 34199813]
UBA52+UBE2Q2 complex activates ARIH2 [SIGNOR; PMID 34199813]
UBA52+UBE2R2 complex activates ARIH2 [SIGNOR; PMID 34199813]
UBA52+UBE2S complex activates ARIH2 [SIGNOR; PMID 34199813]
UBA52+UBE2T complex activates ARIH2 [SIGNOR; PMID 34199813]
UBA52+UBE2U complex activates ARIH2 [SIGNOR; PMID 34199813]
UBA52+UBE2V1 complex activates ARIH2 [SIGNOR; PMID 34199813]
UBA52+UBE2V2 complex activates ARIH2 [SIGNOR; PMID 34199813]
UBA52+UBE2W complex activates ARIH2 [SIGNOR; PMID 34199813]
UBA52+UBE2Z complex activates ARIH2 [SIGNOR; PMID 34199813]
UBB+UBE2A complex activates ARIH2 [SIGNOR; PMID 34199813]
UBB+UBE2B complex activates ARIH2 [SIGNOR; PMID 34199813]
UBB+UBE2C complex activates ARIH2 [SIGNOR; PMID 34199813]
UBB+UBE2D1 complex activates ARIH2 [SIGNOR; PMID 34199813]
UBB+UBE2D2 complex activates ARIH2 [SIGNOR; PMID 34199813]
UBB+UBE2D3 complex activates ARIH2 [SIGNOR; PMID 34199813]
UBB+UBE2D4 complex activates ARIH2 [SIGNOR; PMID 34199813]
UBB+UBE2E1 complex activates ARIH2 [SIGNOR; PMID 34199813]
UBB+UBE2E2 complex activates ARIH2 [SIGNOR; PMID 34199813]
UBB+UBE2E3 complex activates ARIH2 [SIGNOR; PMID 34199813]
UBB+UBE2G1 complex activates ARIH2 [SIGNOR; PMID 34199813]
UBB+UBE2G2 complex activates ARIH2 [SIGNOR; PMID 34199813]
UBB+UBE2H complex activates ARIH2 [SIGNOR; PMID 34199813]
UBB+UBE2I complex activates ARIH2 [SIGNOR; PMID 34199813]
UBB+UBE2J1 complex activates ARIH2 [SIGNOR; PMID 34199813]
UBB+UBE2J2 complex activates ARIH2 [SIGNOR; PMID 34199813]
UBB+UBE2K complex activates ARIH2 [SIGNOR; PMID 34199813]
UBB+UBE2L3 complex activates ARIH2 [SIGNOR; PMID 34199813]
UBB+UBE2L5 complex activates ARIH2 [SIGNOR; PMID 34199813]
UBB+UBE2L6 complex activates ARIH2 [SIGNOR; PMID 34199813]
UBB+UBE2M complex activates ARIH2 [SIGNOR; PMID 34199813]
UBB+UBE2N complex activates ARIH2 [SIGNOR; PMID 34199813]
UBB+UBE2NL complex activates ARIH2 [SIGNOR; PMID 34199813]
UBB+UBE2Q1 complex activates ARIH2 [SIGNOR; PMID 34199813]
UBB+UBE2Q2 complex activates ARIH2 [SIGNOR; PMID 34199813]
UBB+UBE2R2 complex activates ARIH2 [SIGNOR; PMID 34199813]
UBB+UBE2S complex activates ARIH2 [SIGNOR; PMID 34199813]
UBB+UBE2T complex activates ARIH2 [SIGNOR; PMID 34199813]
UBB+UBE2U complex activates ARIH2 [SIGNOR; PMID 34199813]
UBB+UBE2V1 complex activates ARIH2 [SIGNOR; PMID 34199813]
UBB+UBE2V2 complex activates ARIH2 [SIGNOR; PMID 34199813]
UBB+UBE2W complex activates ARIH2 [SIGNOR; PMID 34199813]
UBB+UBE2Z complex activates ARIH2 [SIGNOR; PMID 34199813]
UBC+UBE2A complex activates ARIH2 [SIGNOR; PMID 34199813]
UBC+UBE2B complex activates ARIH2 [SIGNOR; PMID 34199813]
UBC+UBE2C complex activates ARIH2 [SIGNOR; PMID 34199813]
UBC+UBE2D1 complex activates ARIH2 [SIGNOR; PMID 34199813]
UBC+UBE2D2 complex activates ARIH2 [SIGNOR; PMID 34199813]
UBC+UBE2D3 complex activates ARIH2 [SIGNOR; PMID 34199813]
UBC+UBE2D4 complex activates ARIH2 [SIGNOR; PMID 34199813]
UBC+UBE2E1 complex activates ARIH2 [SIGNOR; PMID 34199813]
UBC+UBE2E2 complex activates ARIH2 [SIGNOR; PMID 34199813]
UBC+UBE2E3 complex activates ARIH2 [SIGNOR; PMID 34199813]
UBC+UBE2G1 complex activates ARIH2 [SIGNOR; PMID 34199813]
UBC+UBE2G2 complex activates ARIH2 [SIGNOR; PMID 34199813]
UBC+UBE2H complex activates ARIH2 [SIGNOR; PMID 34199813]
UBC+UBE2I complex activates ARIH2 [SIGNOR; PMID 34199813]
UBC+UBE2J1 complex activates ARIH2 [SIGNOR; PMID 34199813]
UBC+UBE2J2 complex activates ARIH2 [SIGNOR; PMID 34199813]
UBC+UBE2K complex activates ARIH2 [SIGNOR; PMID 34199813]
UBC+UBE2L3 complex activates ARIH2 [SIGNOR; PMID 34199813]
UBC+UBE2L5 complex activates ARIH2 [SIGNOR; PMID 34199813]
UBC+UBE2L6 complex activates ARIH2 [SIGNOR; PMID 34199813]
UBC+UBE2M complex activates ARIH2 [SIGNOR; PMID 34199813]
UBC+UBE2N complex activates ARIH2 [SIGNOR; PMID 34199813]
UBC+UBE2NL complex activates ARIH2 [SIGNOR; PMID 34199813]
UBC+UBE2Q1 complex activates ARIH2 [SIGNOR; PMID 34199813]
UBC+UBE2Q2 complex activates ARIH2 [SIGNOR; PMID 34199813]
UBC+UBE2R2 complex activates ARIH2 [SIGNOR; PMID 34199813]
UBC+UBE2S complex activates ARIH2 [SIGNOR; PMID 34199813]
UBC+UBE2T complex activates ARIH2 [SIGNOR; PMID 34199813]
UBC+UBE2U complex activates ARIH2 [SIGNOR; PMID 34199813]
UBC+UBE2V1 complex activates ARIH2 [SIGNOR; PMID 34199813]
UBC+UBE2V2 complex activates ARIH2 [SIGNOR; PMID 34199813]
UBC+UBE2W complex activates ARIH2 [SIGNOR; PMID 34199813]
UBC+UBE2Z complex activates ARIH2 [SIGNOR; PMID 34199813]
Signalling regulators without a cited paper, each activates ARIH2: CDK4, STK17A [Wang]
Signalling regulators without a cited paper, each acts on ARIH2: TRIM24 [PhosphoPoint]
AR (Androgen receptor) regulates transcription of ARIH2 [HTRIdb; PMID 20610535]
Binding partners, no direction known: ARAP1 [HPRD, SPIKE; PMID 16169070]; CBR3 [HPRD, SPIKE; PMID 16169070]; CEP126 [HPRD, SPIKE; PMID 16169070, 17145710]; DLST [HPRD, SPIKE; PMID 16169070]; EEF1A1 [HPRD, SPIKE; PMID 16169070]; EEF1G [HPRD, SPIKE; PMID 16169070]; EML4 [HPRD, SPIKE; PMID 16169070]; ENSA [HPRD, SPIKE; PMID 16169070]; IL4R [HPRD, SPIKE; PMID 16169070]; KAT5 [HPRD, SPIKE; PMID 16169070]; KCNQ2 [HPRD, SPIKE; PMID 16169070]; PPP2R1A [HPRD, SPIKE; PMID 16169070]; PTN [HPRD, SPIKE; PMID 16169070, 16713569]; RPL8 [HPRD, SPIKE; PMID 16169070]; SCAMP2 [HPRD, SPIKE; PMID 16169070]; SGCE [HPRD, SPIKE; PMID 16169070]; SLC1A6 [HPRD, SPIKE; PMID 16169070]; TP53 [HINT, HPRD, IntAct, Lit-BM-17, SPIKE; PMID 22819825, 16169070, 16713569]; UBE2D1 [HINT, SPIKE; PMID 27312108, 19549727]; UBE2L3 [HINT, HPRD, HuRI, IntAct, Lit-BM-17, SPIKE; PMID 12234920, 15545318, 16118314, 19340006, 24076655, 25224329, 29643511, 31253590, 33268465, 33961781, 34518685, 35716664, 16169070, 19549727, 32296183, 22037423]; UBE2L6 [HINT, HuRI, IntAct, Lit-BM-17, SPIKE; PMID 33961781, 19549727, 25416956, 31515488, 32296183, 22037423]; UGP2 [HPRD, HuRI, IntAct, SPIKE; PMID 16189514, 25416956, 32296183, 16713569]; UTP14A [HPRD, SPIKE; PMID 16169070]; WDR91 [HPRD, SPIKE; PMID 16169070]

Intercellular roles and location: intracellular